Reaction: 2-Butanol + N,N-Dimethyl-4-nitrosoaniline <-> 2-Butanone + 4-(Hydroxylamino)-N,N-dimethylaniline (SABIO-RK)

Rhodococcus erythropolis: NDMA-dependent alcohol dehydrogenase (EC 1.1.99.36), P81747. Source: Nicotinoprotein (NADH-containing) alcohol dehydrogenase from Rhodococcus erythropolis DSM 1069: an efficient catalyst for coenzyme-independent oxidation of a broad spectrum of alcohols and the interconversion of alcohols and aldehydes (PMID 10784035).
  - 2-Butanol + N,N-Dimethyl-4-nitrosoaniline => 4-(Hydroxylamino)-N,N-dimethylaniline + 2-Butanone; rate law Allosteric feedback inhibition; pH 7, 20 °C; Vmax/Km(2-Butanol) 0.3333 s^-1 g^-1, concentration(2-Butanol) 1e-06 to 0.2 M, Vmax 1.35e-05 mol s^-1 g^-1, concentration(N,N-Dimethyl-4-nitrosoaniline) 2.8e-05 M, Ki(2-Butanol) 0.013 M, Km(2-Butanol) 0.0041 M